Organism: Azoarcus olearius

Sub-pathway: L-arginine from L-ornithine and carbamoyl phosphate
Step 2 of 3: Argininosuccinate synthase, gene argG (azo2186), UniProt A1K7J8, EC 6.3.4.5
  L-citrulline + L-aspartate + ATP = 2-(N(omega)-L-arginino)succinate + AMP + diphosphate + H(+) [RHEA:10932]
  Location: Cytoplasm
  Evidence for the pathway: by sequence model
Step 3 of 3: Argininosuccinate lyase, gene argH (azo0989), UniProt A1K451, EC 4.3.2.1
  2-(N(omega)-L-arginino)succinate = fumarate + L-arginine [RHEA:24020]
  Location: Cytoplasm
  Evidence for the pathway: by sequence model

Sub-pathway: N(2)-acetyl-L-ornithine from L-glutamate
Step 2 of 4: Acetylglutamate kinase, gene argB (azo3244), UniProt A1KAK4, EC 2.7.2.8
  N-acetyl-L-glutamate + ATP = N-acetyl-L-glutamyl 5-phosphate + ADP [RHEA:14629]
  Location: Cytoplasm
  Function: Catalyzes the ATP-dependent phosphorylation of N-acetyl-L-glutamate.
  Evidence for the pathway: by sequence model

Pathway: L-arginine biosynthesis (amino-acid biosynthesis) in Azoarcus olearius.
